Caption: GSK-3β regulates the production of microglial inflammatory molecules. GSK-3β activation has been shown to increase the production of proinflammatory mediators via multiple mechanisms. GSK-3β is able to activate JNK-, STAT3/5- and NF-κB pathways leading to increased cytokine and chemokine production. GSK-3β is able to increase the binding of coactivator CREB-binding protein (CBP) to p65 thus enhancing NF-κB mediated transcription. Since CREB competes for CBP binding, activation of GSK-3β shifts the balance in favor of NF-κB pathway and CREB-mediated induction of IL-10 is reduced. Moreover, GSK-3β activation leads to proteosomal degradation of beta-catenin, thus resulting in reduced inhibition of NF-κB-activation. All these events lead to enhanced production of proinflammatory molecules.
Paper: Glycogen Synthase Kinase-3β: A Mediator of Inflammation in Alzheimer's Disease?. Jari Koistinaho, et al. Int J Alzheimers Dis. 2011;2011:129753. PMC3100542, F1
Pathway figure: GSK-3B regulates the production of microglial inflammatory molecules
